RHEA:62452: L-glutamate--[L-glutamyl-carrier protein] ligase

Enzyme classification: EC 6.2.1.68, L-glutamate--[L-glutamyl-carrier protein] ligase
Equation: holo-[peptidyl-carrier protein] + L-glutamate + ATP = L-glutamyl-[peptidyl-carrier protein] + AMP + diphosphate
Participants:
- holo-[peptidyl-carrier protein]: GENERIC:11480; reactive part O-(pantetheine-4'-phosphoryl)-L-serine residue (CHEBI:64479)
- L-glutamate [L-glutamate(1−)]: CHEBI:29985; formula C5H8NO4, charge -1; SMILES [NH3+][C@@H](CCC(=O)[O-])C(=O)[O-]
- ATP [ATP(4−)]: CHEBI:30616; formula C10H12N5O13P3, charge -4; SMILES Nc1ncnc2c1ncn2[C@@H]1O[C@H](COP(=O)([O-])OP(=O)([O-])OP(=O)([O-])[O-])[C@@H](O)[C@H]1O
- L-glutamyl-[peptidyl-carrier protein]: GENERIC:16100; reactive part O-[S-(L-glutamyl)pantetheine-4'-phosphoryl]serine residue (CHEBI:144960)
- AMP [adenosine 5'-monophosphate(2−)]: CHEBI:456215; formula C10H12N5O7P, charge -2; SMILES Nc1ncnc2c1ncn2[C@@H]1O[C@H](COP(=O)([O-])[O-])[C@@H](O)[C@H]1O
- diphosphate [diphosphate(3−)]: CHEBI:33019; formula HO7P2, charge -3; SMILES O=P([O-])([O-])OP(=O)([O-])O
Reaction SMILES (left to right): *N[C@@H](COP(=O)([O-])OCC(C)(C)[C@@H](O)C(=O)NCCC(=O)NCCS)C(*)=O.[NH3+][C@@H](CCC(=O)[O-])C(=O)[O-].NC1=NC=NC2=C1N=CN2[C@@H]1O[C@H](COP(=O)([O-])OP(=O)([O-])OP(=O)([O-])[O-])[C@@H](O)[C@H]1O>>*N[C@@H](COP(=O)([O-])OCC(C)(C)[C@@H](O)C(=O)NCCC(=O)NCCSC(=O)[C@@H]([NH3+])CCC(=O)[O-])C(*)=O.NC1=NC=NC2=C1N=CN2[C@@H]1O[C@H](COP(=O)([O-])[O-])[C@@H](O)[C@H]1O.O=P([O-])([O-])OP(=O)([O-])O
Status: approved, chemically balanced.
Cross-references: MetaCyc RXN-19482; MetaCyc RXN-19485; KEGG R12730
Comment: Multi-step reaction: RHEA:62456 + RHEA:62448

Enzymes curated in Swiss-Prot (1 proteins, 1 organisms):
- Pseudomonas aeruginosa (strain ATCC 15692 / DSM 22644 / CIP 104116 / JCM 14847 / LMG 12228 / 1C / PRS 101 / PAO1): ambE, AMB antimetabolite synthetase AmbE (Q9I1H3; physiological direction left-to-right; experimental; PMID:25814981)

Literature: PMID:25814981
